iSynCJ816: Arginine and proline metabolism
Organism: Synechocystis sp. PCC 6803
32 reactions and 26 genes.
The model file names no subsystems; reactions are grouped by the subsystem or pathway that their identifiers have in BiGG, VMH, KEGG or MetaCyc, so a group may be only a fragment of its pathway.

- S-Adenosyl-L-methionine + H+ -> S-Adenosylmethioninamine + CO2 in the cytosol. Adenosylmethionine decarboxylase (EC 4.1.1.50), no gene assigned.
- S-Adenosylmethioninamine + Putrescine -> 5-Methylthioadenosine + H+ + Spermidine in the cytosol. Spermidine synthase (EC 2.5.1.16), no gene assigned.
- 5-Methylthioadenosine + Phosphate -> 5-Methylthio-5-deoxy-D-ribose 1-phosphate + Adenine in the cytosol. 5  methylthioadenosine phosphorylase (EC 2.4.2.28), encoded by SGL_RS12240.
- 5-Methylthio-5-deoxy-D-ribose 1-phosphate <-> 5-Methylthio-5-deoxy-D-ribulose 1-phosphate in the cytosol. 5-methylthioribose-1-phosphate isomerase (EC 5.3.1.23), encoded by mtnA [SGL_RS12395].
- L 1 Pyrroline 3 hydroxy 5 carboxylate C5H6NO3 + 2 H2O + NAD+ -> L erythro 4 Hydroxyglutamate C5H8NO5 + H+ + NADH in the cytosol. L-1-pyrroline-3-hydroxy-5-carboxylate dehydrogenase (EC 1.5.1.12, 1.2.1.88), encoded by pruA [SGL_RS11170].
- 2-Oxoglutarate + L erythro 4 Hydroxyglutamate C5H8NO5 <-> 4 Hydroxy 2 oxoglutarate C5H4O6 + L-Glutamate in the cytosol. L erythro 4 Hydroxyglutamate2 oxoglutarate aminotransferase (EC 2.6.1.23), encoded by SGL_RS13785 or SGL_RS16530.
- N2-Acetyl-L-ornithine + 2-Oxoglutarate <-> N-Acetyl-L-glutamate 5-semialdehyde + L-Glutamate in the cytosol. Acetylornithine transaminase (EC 2.6.1.11), encoded by SGL_RS04875.
- N-Acetyl-L-glutamate 5-semialdehyde + NADP+ + Phosphate <-> N-Acetyl-L-glutamyl 5-phosphate + H+ + NADPH in the cytosol. N-acetyl-g-glutamyl-phosphate reductase (EC 1.2.1.38), encoded by SGL_RS15325.
- ATP C10H12N5O13P3 + L-Glutamate -> ADP C10H12N5O10P2 + L-Glutamate 5-phosphate in the cytosol. Glutamate 5-kinase (EC 2.7.2.11), encoded by proB [SGL_RS04550].
- L-Glutamate 5-phosphate + H+ + NADPH -> L-Glutamate 5-semialdehyde + NADP+ + Phosphate in the cytosol. Glutamate-5-semialdehyde dehydrogenase (EC 1.2.1.41), encoded by proA [SGL_RS14505] or SGL_RS14025.
- L-Glutamate 5-semialdehyde -> 1-Pyrroline-5-carboxylate + H2O + H+ in the cytosol. L-glutamate 5-semialdehyde dehydratase (spontaneous), no gene assigned.
- 1-Pyrroline-5-carboxylate + 2 H2O + NAD+ -> L-Glutamate + H+ + NADH in the cytosol. 1-pyrroline-5-carboxylate dehydrogenase (EC 1.5.1.12, 1.2.1.88), encoded by pruA [SGL_RS11170].
- Acetyl-CoA + L-Glutamate -> N-Acetyl-L-glutamate + CoA + H+ in the cytosol. N-acetylglutamate synthase (EC 2.3.1.1), encoded by argJ [SGL_RS10330].
- N-Acetyl-L-glutamate + ATP C10H12N5O13P3 -> N-Acetyl-L-glutamyl 5-phosphate + ADP C10H12N5O10P2 in the cytosol. Acetylglutamate kinase (EC 2.7.2.8), encoded by argB [SGL_RS05885].
- 1-Pyrroline-5-carboxylate + 2 H+ + NADPH -> NADP+ + L-Proline in the cytosol. Pyrroline-5-carboxylate reductase (EC 1.5.1.2), encoded by proC [SGL_RS17305].
- FAD + L-Proline -> 1-Pyrroline-5-carboxylate + FADH2 + H+ in the cytosol. Proline dehydrogenase (EC 1.5.-.-, 1.5.99.8), encoded by pruA [SGL_RS11170].
- 1-Pyrroline-5-carboxylate + 2 H+ + NADH -> NAD+ + L-Proline in the cytosol. Pyrroline-5-carboxylate reductase(nadh) (EC 1.5.1.2, 1.5.99.8), encoded by proC [SGL_RS17305].
- L 1 Pyrroline 3 hydroxy 5 carboxylate C5H6NO3 + 2 H+ + NADPH -> Trans 4 Hydroxy L proline C5H9NO3 + NADP+ in the cytosol. L hydroxyproline reductase  NADP (EC 1.5.1.2, 1.5.1.12), encoded by proC [SGL_RS17305].
- N2-Acetyl-L-ornithine + H2O <-> Acetate + Ornithine in the cytosol. Acetylornithine deacetylase (EC 3.5.1.16, 3.5.1.14), encoded by SGL_RS15740 or SGL_RS17805.
- 2-Oxoglutarate + Ornithine -> L-Glutamate 5-semialdehyde + L-Glutamate in the cytosol. Ornithine transaminase (EC 2.6.1.13), encoded by SGL_RS04875.
- Carbamoyl phosphate + Ornithine <-> L-Citrulline + H+ + Phosphate in the cytosol. Ornithine carbamoyltransferase (EC 2.1.3.3), encoded by argF [SGL_RS16800].
- L-Aspartate + ATP C10H12N5O13P3 + L-Citrulline -> AMP C10H12N5O7P + N(omega)-(L-Arginino)succinate + H+ + Diphosphate in the cytosol. Argininosuccinate synthase (EC 6.3.4.5), encoded by argG [SGL_RS18195].
- N(omega)-(L-Arginino)succinate <-> L-Arginine + Fumarate in the cytosol. Argininosuccinate lyase (EC 4.3.2.1), encoded by argH [SGL_RS05520].
- L-Arginine + H+ -> Agmatine + CO2 in the cytosol. Arginine decarboxylase (EC 4.1.1.19), encoded by SGL_RS17330 and SGL_RS01915.
- Agmatine + H2O -> Putrescine + Urea CH4N2O in the cytosol. Agmatinase (EC 3.5.3.11), encoded by speB [SGL_RS02550].
- 4 Guanidinobutanoate C5H11N3O2 + H2O -> 4-Aminobutanoate + Urea CH4N2O in the cytosol. 4-Guanidinobutanoate amidinohydrolase (EC 3.5.3.7), encoded by speB [SGL_RS05590] or speB [SGL_RS02550].
- 4-Aminobutanoate + 2-Oxoglutarate -> L-Glutamate + Succinic semialdehyde in the cytosol. 4-aminobutyrate transaminase (EC 2.6.1.19), encoded by SGL_RS04875.
- H2O + NADP+ + Succinic semialdehyde <-> 2 H+ + NADPH + Succinate in the cytosol. Succinate-semialdehyde dehydrogenase (NADP) (EC 1.2.1.79, 1.2.1.16), encoded by SGL_RS12900.
- L 1 Pyrroline 3 hydroxy 5 carboxylate C5H6NO3 + 2 H+ + NADH -> Trans 4 Hydroxy L proline C5H9NO3 + NAD+ in the cytosol. L hydroxyproline reductase  NAD (EC 1.5.1.2, 1.5.1.12), encoded by proC [SGL_RS17305].
- H2O + N4 Acetylaminobutanal C6H11NO2 + NAD+ -> 4 Acetamidobutanoate C6H10NO3 + 2 H+ + NADH in the cytosol. N4 AcetylaminobutanalNAD oxidoreductase (EC 1.2.1.3), encoded by SGL_RS15360.
- 2 ATP C10H12N5O13P3 + L-Glutamine + H2O + Bicarbonate -> 2 ADP C10H12N5O10P2 + Carbamoyl phosphate + L-Glutamate + 2 H+ + Phosphate in the cytosol. Carbamoyl-phosphate synthase (glutamine-hydrolysing) (EC 6.3.5.5), encoded by SGL_RS14530 and SGL_RS17390 and SGL_RS03590.
- 4-Aminobutanal + H2O + NAD+ -> 4-Aminobutanoate + 2 H+ + NADH in the cytosol. Aminobutyraldehyde dehydrogenase (EC 1.2.1.19, 1.2.1.3, 1.2.1.-), encoded by SGL_RS15360.